Organism: Shewanella oneidensis (strain ATCC 700550 / JCM 31522 / CIP 106686 / LMG 19005 / NCIMB 14063 / MR-1)

Sub-pathway: L-glutamate and succinate from L-arginine
Step 2 of 5: N-succinylarginine dihydrolase, gene astB (SO_2706), UniProt Q8EDN7, EC 3.5.3.23
  N(2)-succinyl-L-arginine + 2 H2O + 2 H(+) = N(2)-succinyl-L-ornithine + 2 NH4(+) + CO2 [RHEA:19533]
  Function: Catalyzes the hydrolysis of N(2)-succinylarginine into N(2)-succinylornithine, ammonia and CO(2).
  Evidence for the pathway: by sequence model
Step 4 of 5: N-succinylglutamate 5-semialdehyde dehydrogenase, gene astD (SO_0619), UniProt Q8EJ54, EC 1.2.1.71
  N-succinyl-L-glutamate 5-semialdehyde + NAD(+) + H2O = N-succinyl-L-glutamate + NADH + 2 H(+) [RHEA:10812]
  Evidence for the pathway: by sequence model
Step 5 of 5: Succinylglutamate desuccinylase, gene astE (SO_2338), UniProt Q8EEN9, EC 3.5.1.96
  N-succinyl-L-glutamate + H2O = L-glutamate + succinate [RHEA:15169]
  Cofactors: Zn(2+)
  Evidence for the pathway: by sequence model

Pathway: L-arginine degradation via AST pathway (amino-acid degradation) in Shewanella oneidensis (strain ATCC 700550 / JCM 31522 / CIP 106686 / LMG 19005 / NCIMB 14063 / MR-1).
